Fenitrothion
Aedes aegypti, Comparative Toxicogenomics Database, MeSH D005278

Effects on cell and tissue processes:
- [diethyl maleate results in increased response to insecticide] which results in increased susceptibility to Fenitrothion, in Body Regions (PMID 28742096)
- [Piperonyl Butoxide results in increased response to insecticide] which results in increased susceptibility to Fenitrothion, in Body Regions (PMID 28742096)
